Candidate Homo sapiens genes, from OCR of the figure and alias matching: EGF, EGFR, RNF182, RNF186, RNF152, RHEB, USP4, FOXA2, SHH

Caption: RNF186, RNF182, and RNF152 are involved in the regulation of the mTORC1 pathway. RNF186 regulates positively by degrading Sestrin-2 ubiquitylated with K48-linked chain, whereas RNF182 and RNF152 are native regulators. RNF152 involves two pathways: the K63-linked ubiquitylation of RagA and the mono ubiquitylation of Rheb. The ubiquitylated RagA and Rheb enhance the binding performance with GATOR1 and TSC, respectively. Phosphorylated USP4, which is identified as a DUB for Rheb, deubiquitylates the ubiquitylated Rheb and cancels the negative regulation by mono ubiquitylation. USP4 is phosphorylated by the EGF-Akt pathway. Shh-dependent FoxA2-transcriptional activity induces RNF152 expression. The expression of RNF182 is induced by ischemia-reperfusion injury; however, the mechanism of mTORC1 suppression by RNF182 remains unknown. The arrows indicate activation, and the T-bars indicate inhibition. The red arrows indicate the effects of ubiquitylation by RNF186 or RNF152. The red characters indicate the types of ubiquitylation by RNF186 or RNF152. The dotted arrow indicates that the detailed mechanism is unknown.
Paper: The Role of Tissue-Specific Ubiquitin Ligases, RNF183, RNF186, RNF182 and RNF152, in Disease and Biological Function. Takumi Okamoto, et al. Int J Mol Sci. 2020 Jun;21(11):3921. PMC7313026, F2
Pathway figure: RNF186, RNF182, and RNF152 are involved in the regulation of the mTORC1 pathway
